epigallocatechin gallate (part 1 of 2)
Mus musculus, Comparative Toxicogenomics Database, MeSH C045651

Epigallocatechin gallate results in decreased expression of mRNA:
- Gpx1, Ndufs8, Sirt3, Sod2, Uqcrc1 (PMID 29175576)
- Apaf1, Cyfip2, Filip1l, Nox4 (PMID 39667565)
- Cat, Park7, Secisbp2, Sod1 (PMID 25585349)
- Pik3r1, Smad4, Tgfb1 (PMID 34600025)
- G6pc1, Pck1 (PMID 15549673)
- Il23a, Trpv1 (PMID 29402411)
- Gli1 (PMID 20395211)
- Gsr (PMID 25528115)

Epigallocatechin gallate results in increased expression of mRNA:
- Gclc, Gclm, Gss, Gsta1, Gstm1, Hmox1, Nfe2l2, Nqo1, Sephs2, Txn1, Txnrd1 (PMID 25585349)
- Cat, Sod2 (PMID 36056792)
- Fgf15, Nr0b2 (PMID 22178739)
- Poc5, Tuba1c (PMID 39667565)
- Ahr (PMID 34600025)

Epigallocatechin gallate results in increased expression of protein:
- Ar, Dnmt3a, Mpo, Pgr, Smad3, Smad4, Tgfb1 (PMID 35863485)
- Ahr, Bax, Esr1, Esr2 (PMID 34600025)
- Gpt, Sod2 (PMID 29175576)
- H2ax, Il6 (PMID 25585349)

Epigallocatechin gallate results in decreased expression of protein:
- Bcl2, Pik3r1, Smad3, Smad4, Tgfb1 (PMID 34600025)
- Foxo3, Ppargc1a, Sirt3 (PMID 29175576)
- Ctnnb1 (PMID 12351151)
- Esr2 (PMID 35863485)
- Gli1 (PMID 20395211)
- Gpx1 (PMID 25585349)

Epigallocatechin gallate affects the expression of:
- Acta2, Ccl3, Ccn2, Cxcl2, Fn1, Il1b, Tnf (PMID 25955525)

Epigallocatechin gallate results in decreased activity of protein:
- Ano1, Ano6 (PMID 24478309)
- Ahr (PMID 15794642)
- Cat (PMID 25585349)
- Cyp19a1 (PMID 14600287)
- Mmp9 (PMID 11746506)

Epigallocatechin gallate results in increased methylation of promoter:
- Pik3r1, Smad4, Tgfb1 (PMID 34600025)
- Ctnnb1, Esr2 (PMID 35863485)

Epigallocatechin gallate results in increased phosphorylation of protein:
- Mapk1, Mapk3, Nfkbia, Rela (PMID 35863485)
- H2ax (PMID 25528115)

Epigallocatechin gallate results in decreased secretion of protein:
- Apob (PMID 16227197)
- Tnf (PMID 12628509)

Epigallocatechin gallate results in decreased phosphorylation of protein:
- Gsk3b (PMID 34600025)
- Ptk2 (PMID 11746506)

Epigallocatechin gallate affects the activity of protein:
- Parp1, Sod2 (PMID 25955525)

Epigallocatechin gallate results in decreased methylation of promoter:
- Ahr (PMID 34600025)

Epigallocatechin gallate affects the expression of protein:
- Ar (PMID 34600025)

Epigallocatechin gallate results in increased cleavage of protein:
- Casp9 (PMID 34600025)

Epigallocatechin gallate results in increased activity of protein:
- Gpt (PMID 25585349)

Epigallocatechin gallate affects the localization of protein:
- Nfe2l2 (PMID 25585349)

Interactions in context:
- epigallocatechin gallate inhibits the reaction [1,3-dichloro-2-propanol results in decreased phosphorylation of ACACA protein] (PMID 30092300)
- epigallocatechin gallate inhibits the reaction [Carbon Tetrachloride results in increased expression of ACTA2 mRNA] (PMID 20438794)
- epigallocatechin gallate inhibits the reaction [Pyruvaldehyde results in increased expression of ACTA2 protein] (PMID 22101032)
- epigallocatechin gallate inhibits the reaction [Pyruvaldehyde results in increased expression of ADGRE1 protein] (PMID 22101032)
- epigallocatechin gallate affects the reaction [sodium arsenate affects the expression of AFP protein] (PMID 37797956)
- epigallocatechin gallate inhibits the reaction [Pyruvaldehyde results in increased expression of AGER protein] (PMID 22101032)
- epigallocatechin gallate binds to and results in decreased activity of AHR protein (PMID 12870889)
- epigallocatechin gallate inhibits the reaction [Tetrachlorodibenzodioxin binds to AHR protein] (PMID 11853182)
- epigallocatechin gallate inhibits the reaction [Tetrachlorodibenzodioxin binds to and results in increased activity of AHR protein] (PMID 12870889)
- epigallocatechin gallate inhibits the reaction [Tetrachlorodibenzodioxin promotes the reaction [AHR protein binds to ARNT protein]] (PMID 20450880)
- epigallocatechin gallate inhibits the reaction [Imiquimod results in increased phosphorylation of AKT1 protein] (PMID 29402411)
- epigallocatechin gallate results in decreased expression of and results in decreased phosphorylation of AKT1 protein (PMID 34600025)
- epigallocatechin gallate inhibits the reaction [Diethylnitrosamine results in decreased expression of APC mRNA] (PMID 27058323)
- epigallocatechin gallate inhibits the reaction [Diethylnitrosamine results in decreased expression of APC protein] (PMID 27058323)
- epigallocatechin gallate inhibits the reaction [Lipopolysaccharides results in increased expression of BAX protein] (PMID 36056792)
- epigallocatechin gallate inhibits the reaction [mono-(2-ethylhexyl)phthalate results in increased expression of BAX protein] (PMID 37286014)
- epigallocatechin gallate inhibits the reaction [[sodium arsenite results in increased abundance of Arsenic] which results in decreased activity of BCHE protein] (PMID 33410021)
- epigallocatechin gallate affects the reaction [mono-(2-ethylhexyl)phthalate affects the expression of BCL2 protein] (PMID 37286014)
- epigallocatechin gallate inhibits the reaction [Benzo(a)pyrene results in increased expression of BCL2 mRNA] (PMID 18656336)
- epigallocatechin gallate inhibits the reaction [Lipopolysaccharides results in decreased expression of BCL2 protein] (PMID 36056792)
- epigallocatechin gallate inhibits the reaction [Hydrogen Peroxide results in increased expression of BECN1 protein] (PMID 34740634)
- epigallocatechin gallate inhibits the reaction [[Oxygen deficiency co-treated with Blood Glucose deficiency] results in increased expression of BECN1 protein] (PMID 34740634)
- epigallocatechin gallate inhibits the reaction [Lipopolysaccharides results in decreased expression of CASP1 mRNA] (PMID 36056792)
- epigallocatechin gallate inhibits the reaction [Lipopolysaccharides results in increased expression of CASP1 mRNA] (PMID 36056792)
- epigallocatechin gallate inhibits the reaction [mono-(2-ethylhexyl)phthalate results in increased expression of CASP1 protein] (PMID 37286014)
- epigallocatechin gallate inhibits the reaction [Formaldehyde results in increased expression of CASP3 protein] (PMID 30395894)
- epigallocatechin gallate inhibits the reaction [Lipopolysaccharides results in increased cleavage of CASP3 protein] (PMID 36056792)
- epigallocatechin gallate inhibits the reaction [sodium arsenite results in increased activity of CASP3 protein] (PMID 28365685)
- epigallocatechin gallate results in increased expression of and results in increased cleavage of CASP3 protein (PMID 34600025)
- epigallocatechin gallate inhibits the reaction [mono-(2-ethylhexyl)phthalate results in increased expression of CASP8 protein] (PMID 37286014)
- epigallocatechin gallate inhibits the reaction [Lipopolysaccharides results in decreased expression of CAT mRNA] (PMID 36056792)
- epigallocatechin gallate inhibits the reaction [sodium arsenate results in decreased activity of CAT protein] (PMID 29040955)
- epigallocatechin gallate inhibits the reaction [sodium arsenite results in decreased activity of CAT protein] (PMID 28365685)
- epigallocatechin gallate inhibits the reaction [[sodium arsenite results in increased abundance of Arsenic] which results in decreased activity of CAT protein] (PMID 31350662)
- [[sodium arsenite results in increased abundance of Arsenic] which co-treated with epigallocatechin gallate] results in decreased activity of CAT protein (PMID 33410021)
- epigallocatechin gallate inhibits the reaction [Pyruvaldehyde results in increased expression of CCL2 protein] (PMID 22101032)
- epigallocatechin gallate inhibits the reaction [Diethylnitrosamine results in increased expression of CCND1 mRNA] (PMID 27058323)
- epigallocatechin gallate inhibits the reaction [Diethylnitrosamine results in increased expression of CD44 protein] (PMID 27058323)
- epigallocatechin gallate inhibits the reaction [Diethylnitrosamine results in decreased expression of CDH1 mRNA] (PMID 27058323)
- [epigallocatechin gallate co-treated with Polylactic Acid-Polyglycolic Acid Copolymer analog] inhibits the reaction [9,10-Dimethyl-1,2-benzanthracene results in increased expression of CDKN1A mRNA] (PMID 23717041)
- epigallocatechin gallate affects the reaction [sodium arsenate affects the expression of CEACAM20 protein] (PMID 37797956)
- epigallocatechin gallate inhibits the reaction [Carbon Tetrachloride results in decreased expression of CEBPA protein] (PMID 20438794)
- epigallocatechin gallate inhibits the reaction [1,3-dichloro-2-propanol results in increased expression of CNOT2 protein] (PMID 30092300)
- epigallocatechin gallate inhibits the reaction [Carbon Tetrachloride results in increased expression of COL1A1 mRNA] (PMID 20438794)
- epigallocatechin gallate inhibits the reaction [Pyruvaldehyde results in increased expression of COL3A1 protein] (PMID 22101032)
- epigallocatechin gallate inhibits the reaction [1,3-dichloro-2-propanol results in decreased phosphorylation of CREB1 protein] (PMID 30092300)
- epigallocatechin gallate inhibits the reaction [Diethylnitrosamine results in increased expression of CTNNB1 mRNA] (PMID 27058323)
- epigallocatechin gallate inhibits the reaction [Diethylnitrosamine results in increased expression of CTNNB1 protein] (PMID 27058323)
- [Sodium Glutamate co-treated with gallocatechol co-treated with Catechin co-treated with epigallocatechin gallate co-treated with epicatechin gallate co-treated with gallocatechol co-treated with gallocatechin gallate] affects the expression of CYP1A2 mRNA (PMID 25663641)
- [Sodium Glutamate co-treated with gallocatechol co-treated with Catechin co-treated with epigallocatechin gallate co-treated with epicatechin gallate co-treated with gallocatechol co-treated with gallocatechin gallate] affects the expression of CYP2A5 mRNA (PMID 25663641)
- [Sodium Glutamate co-treated with gallocatechol co-treated with Catechin co-treated with epigallocatechin gallate co-treated with epicatechin gallate co-treated with gallocatechol co-treated with gallocatechin gallate] affects the expression of CYP2B10 mRNA (PMID 25663641)
- [Sodium Glutamate co-treated with gallocatechol co-treated with Catechin co-treated with epigallocatechin gallate co-treated with epicatechin gallate co-treated with gallocatechol co-treated with gallocatechin gallate] affects the expression of CYP2C29 mRNA (PMID 25663641)
- [Sodium Glutamate co-treated with gallocatechol co-treated with Catechin co-treated with epigallocatechin gallate co-treated with epicatechin gallate co-treated with gallocatechol co-treated with gallocatechin gallate] affects the expression of CYP2D22 mRNA (PMID 25663641)
- epigallocatechin gallate results in increased expression of and results in increased activity of CYP2E1 protein (PMID 14600287)
- [Sodium Glutamate co-treated with gallocatechol co-treated with Catechin co-treated with epigallocatechin gallate co-treated with epicatechin gallate co-treated with gallocatechol co-treated with gallocatechin gallate] affects the expression of CYP2E1 mRNA (PMID 25663641)
- [Sodium Glutamate co-treated with gallocatechol co-treated with Catechin co-treated with epigallocatechin gallate co-treated with epicatechin gallate co-treated with gallocatechol co-treated with gallocatechin gallate] affects the expression of CYP3A11 mRNA (PMID 25663641)
- [Sodium Glutamate co-treated with gallocatechol co-treated with Catechin co-treated with epigallocatechin gallate co-treated with epicatechin gallate co-treated with gallocatechol co-treated with gallocatechin gallate] affects the expression of CYP3A13 mRNA (PMID 25663641)
- epigallocatechin gallate inhibits the reaction [[Oxygen deficiency co-treated with Blood Glucose deficiency] results in decreased expression of DUSP5 protein] (PMID 34740634)
- epigallocatechin gallate inhibits the reaction [Diethylnitrosamine results in increased expression of EGFR mRNA] (PMID 27058323)
- [epigallocatechin gallate co-treated with Polylactic Acid-Polyglycolic Acid Copolymer analog] inhibits the reaction [9,10-Dimethyl-1,2-benzanthracene results in decreased expression of ERCC1 mRNA] (PMID 23717041)
- epigallocatechin gallate inhibits the reaction [9,10-Dimethyl-1,2-benzanthracene results in decreased expression of ERCC1 mRNA] (PMID 23717041)
- NR1H4 protein affects the reaction [epigallocatechin gallate results in increased expression of FGF15 mRNA] (PMID 22178739)
- [epigallocatechin gallate co-treated with Polylactic Acid-Polyglycolic Acid Copolymer analog] inhibits the reaction [9,10-Dimethyl-1,2-benzanthracene results in increased expression of GADD45A mRNA] (PMID 23717041)
- epigallocatechin gallate inhibits the reaction [9,10-Dimethyl-1,2-benzanthracene results in increased expression of GADD45A mRNA] (PMID 23717041)
- epigallocatechin gallate inhibits the reaction [Diethylnitrosamine results in increased expression of GLI1 mRNA] (PMID 27058323)
- epigallocatechin gallate inhibits the reaction [Diethylnitrosamine results in increased expression of GLI1 protein] (PMID 27058323)
- epigallocatechin gallate inhibits the reaction [1,3-dichloro-2-propanol results in increased expression of GPT protein] (PMID 30092300)
- epigallocatechin gallate inhibits the reaction [epigallocatechin gallate results in decreased expression of GSR mRNA] (PMID 25528115)
- epigallocatechin gallate inhibits the reaction [[sodium arsenite results in increased abundance of Arsenic] which results in decreased activity of GSR protein] (PMID 31350662)
- epigallocatechin gallate inhibits the reaction [epigallocatechin gallate results in increased phosphorylation of H2AX protein] (PMID 25528115)
- epigallocatechin gallate inhibits the reaction [1,3-dichloro-2-propanol results in increased expression of HMGCR mRNA] (PMID 30092300)
- epigallocatechin gallate inhibits the reaction [1,3-dichloro-2-propanol results in increased expression of HMGCR protein] (PMID 30092300)
- epigallocatechin gallate inhibits the reaction [mono-(2-ethylhexyl)phthalate results in increased expression of HMOX1 protein] (PMID 37286014)
- epigallocatechin gallate results in increased expression of and results in increased activity of HMOX1 protein (PMID 25585349)
- [Formaldehyde co-treated with epigallocatechin gallate] results in increased expression of HMOX1 protein (PMID 30395894)
- epigallocatechin gallate inhibits the reaction [Benzo(a)pyrene results in increased expression of HRAS mRNA] (PMID 18656336)
- epigallocatechin gallate inhibits the reaction [Benzo(a)pyrene results in increased expression of HRAS protein] (PMID 18656336)
- epigallocatechin gallate inhibits the reaction [[Lipopolysaccharides co-treated with IFNG protein] results in increased expression of NOS2 mRNA] (PMID 12794164)
- epigallocatechin gallate inhibits the reaction [[Lipopolysaccharides co-treated with IFNG protein] results in increased expression of NOS2 protein] (PMID 12794164)
- epigallocatechin gallate inhibits the reaction [mono-(2-ethylhexyl)phthalate results in increased expression of IL10 protein] (PMID 37286014)
- epigallocatechin gallate inhibits the reaction [Tetradecanoylphorbol Acetate results in increased expression of IL1A mRNA] (PMID 7665919)
- epigallocatechin gallate inhibits the reaction [Formaldehyde results in increased expression of IL1B protein] (PMID 30395894)
- epigallocatechin gallate inhibits the reaction [Lipopolysaccharides results in increased expression of IL1B protein] (PMID 36056792)
- epigallocatechin gallate inhibits the reaction [mono-(2-ethylhexyl)phthalate results in increased expression of IL1B protein] (PMID 37286014)
- epigallocatechin gallate inhibits the reaction [Paraquat results in increased expression of IL1B mRNA] (PMID 27890776)
- epigallocatechin gallate inhibits the reaction [Paraquat results in increased expression of IL1B protein] (PMID 27890776)
- epigallocatechin gallate inhibits the reaction [sodium arsenite results in increased expression of IL1B protein] (PMID 28365685)
- epigallocatechin gallate inhibits the reaction [Toluene 2,4-Diisocyanate results in increased expression of IL5 protein] (PMID 16516891)
- epigallocatechin gallate inhibits the reaction [Lipopolysaccharides results in increased expression of IL6 protein] (PMID 36056792)
- epigallocatechin gallate inhibits the reaction [Paraquat results in increased expression of IL6 mRNA] (PMID 27890776)
- epigallocatechin gallate inhibits the reaction [Paraquat results in increased expression of IL6 protein] (PMID 27890776)
- epigallocatechin gallate inhibits the reaction [sodium arsenite results in increased expression of IL6 protein] (PMID 28365685)
- epigallocatechin gallate inhibits the reaction [INS1 protein affects the localization of SLC2A4 protein] (PMID 18591783)
- epigallocatechin gallate inhibits the reaction [INS1 protein results in increased uptake of Deoxyglucose] (PMID 18591783)
- [Sodium Glutamate co-treated with gallocatechol co-treated with Catechin co-treated with epigallocatechin gallate co-treated with epicatechin gallate co-treated with gallocatechol co-treated with gallocatechin gallate] affects the expression of INS1 protein (PMID 25663641)
- [Sodium Glutamate co-treated with gallocatechol co-treated with Catechin co-treated with epigallocatechin gallate co-treated with epicatechin gallate co-treated with gallocatechol co-treated with gallocatechin gallate] affects the expression of LEP protein (PMID 25663641)
- epigallocatechin gallate inhibits the reaction [[Oxygen deficiency co-treated with Blood Glucose deficiency] results in increased phosphorylation of MAPK1 protein] (PMID 34740634)
- epigallocatechin gallate inhibits the reaction [p-Methoxy-N-methylphenethylamine results in increased phosphorylation of MAPK1 protein] (PMID 29402411)
- epigallocatechin gallate inhibits the reaction [Tetrachlorodibenzodioxin results in increased phosphorylation of MAPK1 protein] (PMID 20450880)
- epigallocatechin gallate inhibits the reaction [[Oxygen deficiency co-treated with Blood Glucose deficiency] results in increased phosphorylation of MAPK3 protein] (PMID 34740634)
- epigallocatechin gallate inhibits the reaction [p-Methoxy-N-methylphenethylamine results in increased phosphorylation of MAPK3 protein] (PMID 29402411)
- epigallocatechin gallate inhibits the reaction [Tetrachlorodibenzodioxin results in increased phosphorylation of MAPK3 protein] (PMID 20450880)
- [epigallocatechin gallate co-treated with Polylactic Acid-Polyglycolic Acid Copolymer analog] inhibits the reaction [9,10-Dimethyl-1,2-benzanthracene results in increased expression of MDM2 mRNA] (PMID 23717041)
- epigallocatechin gallate inhibits the reaction [Carbon Tetrachloride results in increased expression of MMP2 mRNA] (PMID 20438794)
- epigallocatechin gallate inhibits the reaction [Toluene 2,4-Diisocyanate results in increased expression of and results in increased activity of MMP9 protein] (PMID 16516891)
- epigallocatechin gallate inhibits the reaction [Toluene 2,4-Diisocyanate results in increased expression of MMP9 mRNA] (PMID 16516891)
- epigallocatechin gallate inhibits the reaction [Lipopolysaccharides results in increased activity of MPO protein] (PMID 36056792)
- epigallocatechin gallate inhibits the reaction [mono-(2-ethylhexyl)phthalate results in increased phosphorylation of MTOR protein] (PMID 37286014)
- epigallocatechin gallate inhibits the reaction [MYBPC3 gene mutant form results in increased susceptibility to Calcium] (PMID 27994558)
- epigallocatechin gallate inhibits the reaction [Benzo(a)pyrene results in increased expression of MYC mRNA] (PMID 18656336)
- epigallocatechin gallate inhibits the reaction [Diethylnitrosamine results in increased expression of MYC mRNA] (PMID 27058323)
- epigallocatechin gallate inhibits the reaction [Paraquat results in increased expression of MYD88 protein] (PMID 27890776)
- epigallocatechin gallate inhibits the reaction [mono-(2-ethylhexyl)phthalate results in increased expression of NFE2L2 protein] (PMID 37286014)
- [Formaldehyde co-treated with epigallocatechin gallate] results in increased expression of NFE2L2 protein (PMID 30395894)
- [[sodium arsenite results in increased abundance of Arsenic] which co-treated with epigallocatechin gallate] results in increased expression of NFE2L2 mRNA (PMID 33410021)
- epigallocatechin gallate inhibits the reaction [Lipopolysaccharides results in increased expression of NLRP3 mRNA] (PMID 36056792)
- epigallocatechin gallate inhibits the reaction [Lipopolysaccharides results in increased expression of NLRP3 protein] (PMID 36056792)
- epigallocatechin gallate inhibits the reaction [mono-(2-ethylhexyl)phthalate results in increased expression of NLRP3 protein] (PMID 37286014)
- epigallocatechin gallate inhibits the reaction [Carbon Tetrachloride results in increased expression of NOS2 mRNA] (PMID 20438794)
- epigallocatechin gallate inhibits the reaction [Carbon Tetrachloride results in increased expression of NOS2 protein] (PMID 20438794)
- epigallocatechin gallate inhibits the reaction [Formaldehyde results in increased expression of NOS2 protein] (PMID 30395894)
- epigallocatechin gallate results in increased expression of and results in increased activity of NQO1 protein (PMID 25585349)
- [Formaldehyde co-treated with epigallocatechin gallate] results in increased expression of NQO1 protein (PMID 30395894)
- NR1H4 protein affects the reaction [epigallocatechin gallate results in increased expression of NR0B2 mRNA] (PMID 22178739)
- epigallocatechin gallate inhibits the reaction [Pyruvaldehyde results in increased expression of PECAM1 protein] (PMID 22101032)
- [epigallocatechin gallate co-treated with Polylactic Acid-Polyglycolic Acid Copolymer analog] inhibits the reaction [9,10-Dimethyl-1,2-benzanthracene results in increased expression of PTGS2 mRNA] (PMID 23717041)
- epigallocatechin gallate inhibits the reaction [Carbon Tetrachloride results in increased expression of PTGS2 mRNA] (PMID 20438794)
- epigallocatechin gallate inhibits the reaction [Carbon Tetrachloride results in increased expression of PTGS2 protein] (PMID 20438794)
- [sodium arsenate co-treated with epigallocatechin gallate] affects the expression of PTH protein (PMID 37797956)
- epigallocatechin gallate inhibits the reaction [Lipopolysaccharides results in increased expression of PYCARD mRNA] (PMID 36056792)
- epigallocatechin gallate inhibits the reaction [Lipopolysaccharides results in increased expression of PYCARD protein] (PMID 36056792)
- epigallocatechin gallate inhibits the reaction [mono-(2-ethylhexyl)phthalate results in increased phosphorylation of RPS6 protein] (PMID 37286014)
- epigallocatechin gallate inhibits the reaction [Diethylnitrosamine results in decreased expression of SFRP1 mRNA] (PMID 27058323)
- epigallocatechin gallate inhibits the reaction [Diethylnitrosamine results in decreased expression of SFRP1 protein] (PMID 27058323)
- epigallocatechin gallate inhibits the reaction [Lipopolysaccharides results in decreased expression of SIRT1 mRNA] (PMID 36056792)
- epigallocatechin gallate inhibits the reaction [Lipopolysaccharides results in decreased expression of SIRT1 protein] (PMID 36056792)
- epigallocatechin gallate inhibits the reaction [Diethylnitrosamine results in increased expression of SMO mRNA] (PMID 27058323)
- epigallocatechin gallate inhibits the reaction [Diethylnitrosamine results in increased expression of SMO protein] (PMID 27058323)
- epigallocatechin gallate inhibits the reaction [Lipopolysaccharides results in decreased expression of SOD2 mRNA] (PMID 36056792)
- epigallocatechin gallate inhibits the reaction [Hydrogen Peroxide results in decreased expression of SQSTM1 protein] (PMID 34740634)
- epigallocatechin gallate inhibits the reaction [[Oxygen deficiency co-treated with Blood Glucose deficiency] results in decreased expression of SQSTM1 protein] (PMID 34740634)
- epigallocatechin gallate inhibits the reaction [1,3-dichloro-2-propanol results in increased expression of SREBF1 mRNA] (PMID 30092300)
- epigallocatechin gallate inhibits the reaction [1,3-dichloro-2-propanol results in increased expression of SREBF1 protein] (PMID 30092300)
- epigallocatechin gallate inhibits the reaction [1,3-dichloro-2-propanol results in increased expression of SREBF2 mRNA] (PMID 30092300)
- epigallocatechin gallate inhibits the reaction [1,3-dichloro-2-propanol results in increased expression of SREBF2 protein] (PMID 30092300)
- epigallocatechin gallate inhibits the reaction [1,3-dichloro-2-propanol results in decreased expression of STK11 protein] (PMID 30092300)
- epigallocatechin gallate inhibits the reaction [Carbon Tetrachloride results in increased expression of TGFB1 mRNA] (PMID 20438794)
- epigallocatechin gallate inhibits the reaction [Pyruvaldehyde results in increased expression of TGFB1 protein] (PMID 22101032)
- epigallocatechin gallate inhibits the reaction [Carbon Tetrachloride results in increased expression of TIMP1 mRNA] (PMID 20438794)
- epigallocatechin gallate inhibits the reaction [Paraquat results in increased expression of TLR2 protein] (PMID 27890776)
- epigallocatechin gallate inhibits the reaction [Paraquat results in increased expression of TLR4 protein] (PMID 27890776)
- epigallocatechin gallate inhibits the reaction [Paraquat results in increased expression of TLR9 protein] (PMID 27890776)
- epigallocatechin gallate affects the reaction [Carbon Tetrachloride results in increased expression of TNF mRNA] (PMID 20438794)
- epigallocatechin gallate inhibits the reaction [Carbon Tetrachloride results in increased expression of TNF protein] (PMID 20438794)
- epigallocatechin gallate inhibits the reaction [Formaldehyde results in increased expression of TNF protein] (PMID 30395894)
- epigallocatechin gallate inhibits the reaction [Lipopolysaccharides results in increased expression of TNF protein] (PMID 36056792)
- epigallocatechin gallate inhibits the reaction [Okadaic Acid results in increased expression of TNF protein] (PMID 10757128)
